HSPD1P4 (Homo sapiens): relations recorded in Comparative Toxicogenomics Database

HSPD1P4 is affected by chloropicrin [PMID 26352163].